Relations of Homo sapiens CRYGC in Comparative Toxicogenomics Database, through Pathway Commons
Gene-to-gene relations here were derived automatically, often by joining two papers through a shared chemical. They need not mean that one gene acts on the other.

CRYGC is affected by Arsenic [PMID 25304211]; CGP 52608 [PMID 28238834]; Resveratrol [PMID 23557933]; aflatoxin B1 [PMID 27153756]; benzo[a]pyrene [PMID 27901495]; bisphenol A [PMID 31601247]; butanal [PMID 26079696]; carbamazepine [PMID 25979313].
CRYGC is in a complex with RORA.